# L-aspartate 1-carboxy-lyase (beta-alanine-forming)
KEGG reaction R00489

[Equation]
L-Aspartate <=> beta-Alanine + CO2

[Compounds]
  CO2 (C00011, CO2)
  L-Aspartate (C00049, C4H7NO4)
  beta-Alanine (C00099, C3H7NO2)

[Substrate-product pairs]
  L-Aspartate / beta-Alanine (RC00299)

[Pathways]
  beta-Alanine metabolism (map00410)
  Pantothenate and CoA biosynthesis (map00770)
  Metabolic pathways (map01100)
  Biosynthesis of secondary metabolites (map01110)
  Biosynthesis of cofactors (map01240)

[Modules]
  Pantothenate biosynthesis, valine/L-aspartate => pantothenate (M00119)

[Enzymes]
  aspartate 1-decarboxylase (EC 4.1.1.11)
  glutamate decarboxylase (EC 4.1.1.15)

[Orthologs]
  aspartate 1-decarboxylase (panD, K01579): E. coli panD
  glutamate decarboxylase (gadB, gadA, K01580): human GAD1, GAD2; budding yeast GAD1; Arabidopsis GAD2, GAD3, GAD4, GAD5, GAD; E. coli gadB, gadA
  tyrosine decarboxylase / aspartate 1-decarboxylase (mfnA, adc, K18933)
  sulfinoalanine decarboxylase / aspartate 1-decarboxylase (GADL1, CSAD, K18966): human GADL1, CSAD
  aspartate 1-decarboxylase (panP, K24264)

[Cross-references]
  RHEA: 19500
